MIBiG BGC0003144: Physodic acid

Organism: Pseudevernia furfuracea Physodic (NCBI taxon 136282)
Biosynthetic class: PKS, Type I (ketide length 2098)
Locus: XXX. Evidence linking the locus to the compound: Homology-based prediction [doi:10.3390/biom11101445]
Annotation: completeness complete, quality high, entry retired (DNA sequence unavailable).

Compounds
- Physodic acid: C26H30O8, 470.5200 Da; class Polycyclic polyketide; moieties methyl group; SMILES CCCCCC(=O)Cc1cc(O)cc2c1C(=O)Oc1cc(O)c(C(=O)O)c(CCCCC)c1O2; bioactivity: cytotoxic at 50.0 micromolar, anticancer at 6.25 micromolar, antioxidant at 160.0 µg/mL; structure evidence: X-ray crystallography [doi:10.3390/biom11101445]

Enzyme order: PKS/CYP450 => polypeptide, depside olivetoric acid (CCCCCC(=O)Cc1cc(O)cc(O)c1C(=O)Oc1cc(O)c(C(=O)O)c(CCCCC)c1), The polypeptide olivetoric acid is released from the PKS; depsidone physodic acid (CCCCCC(=O)Cc1cc(O)cc2c1C(=O)Oc1cc(O)c(C(=O)O)c(CCCCC)c1O2), The polypeptide olivetoric acid produced by PKS is converted into physodic acid by cytochrome P450 (makes a precursor) [doi:10.3390/biom11101445]

References: doi:10.3390/biom11101445, doi:10.3390/cancers13071717, doi:10.1016/j.cbi.2016.12.007